Protein: FOXN2 (forkhead box N2)
Species: Homo sapiens
Database: PhosphoSitePlus regulatory sites
Protein type: DNA-binding
UniProt: P32314

Modified sites with a known effect (2):
- S365 phosphorylation: EDDPLGDsGYASQPC | function: protein degradation; ubiquitination | protein binding: BTRC (induced) | PMID 29396548
- S369 phosphorylation: LGDSGYAsQPCAKIS | function: protein degradation; ubiquitination | protein binding: BTRC (induced) | PMID 29396548
